salicylate biosynthesis II

Organisms with evidence: Arabidopsis thaliana, Pseudomonas aeruginosa, Vibrio cholerae, Bacillus subtilis, Escherichia coli str. K-12 substr. MG1655, Yersinia enterocolitica, Catharanthus roseus
Source: MetaCyc

Steps:
1. chorismate <=> isochorismate (EC 5.4.4.2; ISOCHORSYN-RXN)
   enzyme: isochorismate synthase [Arabidopsis thaliana], encoded by ICS1 (At1g74710); located in chloroplast
   enzyme: isochorismate synthase [Pseudomonas aeruginosa], encoded by pchA (PA4231)
   enzyme: vibriobactin-specific isochorismate synthase [Vibrio cholerae], encoded by vibC (VC_0773)
   enzyme: isochorismate synthase [Bacillus subtilis], encoded by menF (BSU30830), dhbC (BSU31990)
   enzyme: isochorismate synthase, gene not recorded; cofactors: Mg2+
   enzyme: isochorismate synthase [Escherichia coli], encoded by entC (b0593); cofactors: Mg2+
   enzyme: isochorismate synthase [Escherichia coli], encoded by menF (b2265); cofactors: Mg2+; inhibited by N-ethylmaleimide, 2-mercaptoethanol, L-dithiothreitol; located in cytosol
   enzyme: isochorismate synthase [Yersinia enterocolitica], encoded by irp9 (Q9X9I8)
   enzyme: isochorismate synthase [Catharanthus roseus], encoded by ICS
2. isochorismate + L-glutamate + ATP => isochorismoyl-L-glutamate + AMP + diphosphate + H+ (RXN-22683)
   enzyme: isochorismate-9-glutamate synthetase, gene not recorded
3. isochorismoyl-L-glutamate => salicylate + N-pyruvoyl-L-glutamate (RXN-22684; spontaneous)

Genes (8): ICS1, pchA, vibC, menF, entC, dhbC, irp9, ICS

Identifier: PWY-8321
Synonyms: salicylic acid biosynthesis II
Pathway class: Salicylate Biosynthesis
Linked pathways: salicylate -> volatile benzenoid biosynthesis I (ester formation); chorismate -> chorismate biosynthesis I
Expected taxonomic range: Embryophyta
Key reactions: isochorismate pyruvate lyase
